# HES3 (hes family bHLH transcription factor 3)

Organism: Homo sapiens
Source: CollecTRI2
Regulator class: DNA-binding transcription factor
Content: signed links from curated resources and from text mining of abstracts (ExTRI2); counts in brackets are statements of an increase or a decrease

Activated targets (8):
- CCND3 (cyclin D3): ExTRI2 (2 up, 0 down); PMID 30911281
- MBP (myelin basic protein): ExTRI2; PMID 27018293
- PANX2 (pannexin 2): ExTRI2; PMID 29357945
- PDX1 (pancreatic and duodenal homeobox 1): ExTRI2; PMID 25371201
- POU5F1 (POU class 5 homeobox 1): ExTRI2; PMID 18764734
- MMP7 (matrix metallopeptidase 7): ExTRI2 (2 up, 0 down); PMID 30911281
- INS (insulin): ExTRI2 (2 up, 0 down); PMID 25371201
- CCND1 (cyclin D1): ExTRI2 (2 up, 0 down); PMID 30911281

Repressed targets (3):
- ASCL1 (achaete-scute family bHLH transcription factor 1): ExTRI2; PMID 10858455
- HES1 (hes family bHLH transcription factor 1): GEREDB; PMID 10858455
- NEUROG2 (neurogenin 2): ExTRI2; PMID 18579678, 25100656
